KAT6B (Homo sapiens): relations recorded in Comparative Toxicogenomics Database
Gene-to-gene relations here were derived automatically, often by joining two papers through a shared chemical. They need not mean that one gene acts on the other.

KAT6B has its expression controlled by NOG [PMID 27188386]; PIK3CA [PMID 20453058].
KAT6B has its state changed by AQP7 [PMID 11972053, 32406909]; AQP9 [PMID 11972053, 19341753, 32406909]; AS3MT [PMID 28537708, 32406909]; CTSL [PMID 23968587, 32406909]; CXCL8 [PMID 25435355, 28238931]; GSTO1 [PMID 16930657, 32406909]; HSPA1A [PMID 25435355, 31730894]; PNP [PMID 12928150, 19248796, 32406909]; SLCO1B1 [PMID 16479312, 32406909].
KAT6B is affected by (-)-epigallocatechin 3-gallate [PMID 22079256]; 2,2',4,4'-Tetrabromodiphenyl ether [PMID 23146750]; Arsenic Trioxide [PMID 15761015, 20458559]; Delta(9)-tetrahydrocannabinol [PMID 29691375]; FR900359 [PMID 37730182]; PhIP [PMID 20816883]; adefovir pivoxil [PMID 25596134]; aflatoxin B1 [PMID 27153756, 30157460]; all-trans-retinoic acid [PMID 23724009]; aristolochic acid A [PMID 33212167]; arsenite(3-) [PMID 32406909]; benzo[a]pyrene [PMID 25435355, 30157460]; benzo[a]pyrene diol epoxide I [PMID 20382639]; bisphenol A [PMID 29275510, 31601247]; bleomycin A5 [PMID 21040473]; bortezomib [PMID 20977926]; butanal [PMID 26079696]; cadmium dichloride [PMID 25596134]; caffeine [PMID 35688186]; carbamazepine [PMID 24752500]; chloroacetaldehyde [PMID 25596134]; cidofovir anhydrous [PMID 25596134]; cisplatin [PMID 25596134]; clothianidin [PMID 31626844]; diclofenac [PMID 24752500].
KAT6B is affected by dicrotophos [PMID 28302478]; dioxygen [PMID 25596134]; dorsomorphin [PMID 27188386]; doxorubicin [PMID 29803840]; entinostat [PMID 27188386]; formaldehyde [PMID 20655997]; fulvestrant [PMID 31601247]; gallic acid [PMID 34408198]; ifosfamide [PMID 25596134]; nickel atom [PMID 25583101]; paracetamol [PMID 26690555]; perfluorohexanesulfonic acid [PMID 25812627]; perfluorononanoic acid [PMID 25812627]; perfluorooctane-1-sulfonic acid [PMID 25812627]; perfluorooctanoic acid [PMID 25812627]; picoxystrobin [PMID 33512557]; potassium chromate [PMID 22079256]; pyrimidifen [PMID 33512557]; sarin [PMID 19522546]; sodium arsenite [PMID 28595984, 29319823, 34032870]; trichostatin A [PMID 24935251, 26272509, 27188386, 28542535]; valproic acid [PMID 23179753, 24935251, 25979313, 26272509, 27188386, 28001369]; vorinostat [PMID 27188386].
KAT6B is in a complex with G3BP1.